Target family: Type V RTKs: FGF (fibroblast growth factor) receptor family
Class: catalytic receptor

Members:
- fibroblast growth factor receptor 1: FGFR1 (fibroblast growth factor receptor 1)
- fibroblast growth factor receptor 2: FGFR2 (fibroblast growth factor receptor 2)
- fibroblast growth factor receptor 3: FGFR3 (fibroblast growth factor receptor 3)
- fibroblast growth factor receptor 4: FGFR4 (fibroblast growth factor receptor 4)